Relations of Homo sapiens FAM20B in Comparative Toxicogenomics Database, through Pathway Commons
Gene-to-gene relations here were derived automatically, often by joining two papers through a shared chemical. They need not mean that one gene acts on the other.

FAM20B has its state changed by AQP7 [PMID 11972053, 32406909]; AQP9 [PMID 11972053, 19341753, 32406909]; AS3MT [PMID 28537708, 32406909]; CTSL [PMID 23968587, 32406909]; GSTO1 [PMID 16930657, 32406909]; PNP [PMID 12928150, 19248796, 32406909]; SLCO1B1 [PMID 16479312, 32406909].
FAM20B is affected by CGP 52608 [PMID 28238834]; N(alpha)-methyl-L-tryptophan [PMID 31054353]; aflatoxin B1 [PMID 27153756]; all-trans-retinoic acid [PMID 33167477]; aristolochic acid A [PMID 33212167]; arsenite(3-) [PMID 32406909]; benzo[a]pyrene [PMID 27901495]; benzo[a]pyrene diol epoxide I [PMID 20018196]; bortezomib [PMID 20977926]; butanal [PMID 26079696]; doxorubicin [PMID 29803840]; formaldehyde [PMID 23649840]; methyl methanesulfonate [PMID 23649840]; perfluorooctanoic acid [PMID 26879310]; temozolomide [PMID 31758290]; tunicamycin [PMID 22378314]; valproic acid [PMID 23179753].
FAM20B is in a complex with G3BP1; RORA.